An enzyme

[Reaction]
- 3-maleylpyruvate + H2O = maleate + pyruvate

[Reactions in KEGG]
- Maleylpyruvate + H2O <=> Maleic acid + Pyruvate (R11257)

[Substrates]
- 3-maleylpyruvate; H2O

[Products]
- maleate; pyruvate

[Pathways]
- Tyrosine metabolism (map00350)
- Metabolic pathways (map01100)

Name of this enzyme: maleylpyruvate hydrolase
EC 3.7.1.23
Class: Hydrolases > Acting on carbon-carbon bonds > In ketonic substances
Systematic name: (2Z)-4,6-dioxohept-2-enedioate acylhydrolase
Also called: hbzF (gene name)

[Comment]
- The enzyme, characterized from the bacterium Pseudomonas alcaligenes NCIMB 9867, catalyses the hydrolysis of 3-maleylpyruvate, the ring-cleavage product of gentisate. The enzyme can also act on a number of maleylpyruvate derivatives, such as (2E)-2-methyl-4,6-dioxohept-2-enedioate and (2E)-3-methyl-4,6-dioxohept-2-enedioate. Activated by Mn2+. May be identical to EC 3.7.1.5, acylpyruvate hydrolase.

[Orthologs]
- maleylpyruvate hydrolase (hbzF, K20758)

[History]
- EC 3.7.1.23 created 2016

[References]
- Hopper DJ et al. The enzymic degradation of alkyl-substituted gentisates, maleates and malates. Biochem J 122:29-40 (1971) PMID:5124802
- Bayly RC et al. Purification and some properties of maleylpyruvate hydrolase and fumarylpyruvate  hydrolase from Pseudomonas alcaligenes. J Bacteriol 143:70-7 (1980) PMID:7400101
- Liu K et al. HbzF catalyzes direct hydrolysis of maleylpyruvate in the gentisate pathway of Pseudomonas alcaligenes NCIMB 9867. Appl Environ Microbiol 79:1044-7 (2013) PMID:23204427
